# RET-Rai complex

Organism: Homo sapiens

## Subunits
Proto-oncogene tyrosine-protein kinase receptor Ret (RET, UniProt P07949), EC 2.7.10.1. Probable receptor with tyrosine-protein kinase activity; important for development
SHC-transforming protein 3 (SHC3, UniProt Q92529). Signaling adapter that couples activated growth factor receptors to signaling pathway in neurons. Involved in the signal transduction pathways of neurotrophin-activated Trk receptors in cortical neurons.